Target: hsa-miR-368;hsa-miR-376c
Organism: Homo sapiens
Identifier: MIMAT0000720

Regulation collected from pathway and interaction resources:
- HIF1A (Hypoxia-inducible factor 1-alpha) induces transcription of hsa-miR-368;hsa-miR-376c [TransmiR; PMID 25129238]
- HNF4A (Hepatocyte nuclear factor 4-alpha) induces transcription of hsa-miR-368;hsa-miR-376c [TransmiR; PMID 23775631]
- SMAD4 (SMAD family member 4) represses transcription of hsa-miR-368;hsa-miR-376c [TransmiR; PMID 25114173]